One subsystem of iHN637, a genome-scale metabolic model of Clostridium ljungdahlii DSM 13528: 15 reactions and 17 genes.

1. 3-deoxy-D-arabino-heptulosonate 7-phosphate synthetase, EC 2.5.1.54
   D-Erythrose 4-phosphate + H2O + Phosphoenolpyruvate => 2-Dehydro-3-deoxy-D-arabino-heptonate 7-phosphate + Phosphate  (cytosol)
   Genes: CLJU_RS07240 or CLJU_RS14395

2. 3-dehydroquinate synthase, EC 4.2.3.4
   2-Dehydro-3-deoxy-D-arabino-heptonate 7-phosphate => 3-Dehydroquinate + Phosphate  (cytosol)
   Genes: CLJU_RS14385

3. 3-dehydroquinate dehydratase, irreversible, EC 4.2.1.10
   3-Dehydroquinate <=> 3-Dehydroshikimate + H2O  (cytosol)
   Genes: CLJU_RS14190

4. Shikimate dehydrogenase, EC 1.1.1.25, 1.1.1.282
   3-Dehydroshikimate + H+ + NADPH <=> NADP+ + Shikimate  (cytosol)
   Genes: CLJU_RS14185 or CLJU_RS14365

5. Shikimate kinase, EC 2.7.1.71
   ATP + Shikimate => ADP + H+ + Shikimate 5-phosphate  (cytosol)
   Genes: CLJU_RS14360

6. 3-phosphoshikimate 1-carboxyvinyltransferase, EC 2.5.1.19
   Phosphoenolpyruvate + Shikimate 5-phosphate <=> 5-O-(1-Carboxyvinyl)-3-phosphoshikimate + Phosphate  (cytosol)
   Genes: CLJU_RS14380

7. Chorismate synthase, EC 4.2.3.5
   5-O-(1-Carboxyvinyl)-3-phosphoshikimate => Chorismate + Phosphate  (cytosol)
   Genes: CLJU_RS14375

8. Anthranilate synthase, EC 4.1.3.27
   Chorismate + L-Glutamine => Anthranilate + L-Glutamate + H+ + Pyruvate  (cytosol)
   Genes: CLJU_RS07875 and CLJU_RS07880

9. Anthranilate phosphoribosyltransferase, EC 2.4.2.18
   Anthranilate + 5-Phospho-alpha-D-ribose 1-diphosphate => Diphosphate + N-(5-Phospho-D-ribosyl)anthranilate  (cytosol)
   Genes: trpD

10. Phosphoribosylanthranilate isomerase (irreversible), EC 5.3.1.24
   N-(5-Phospho-D-ribosyl)anthranilate <=> 1-(2-Carboxyphenylamino)-1-deoxy-D-ribulose 5-phosphate  (cytosol)
   Genes: CLJU_RS07895

11. Indole-3-glycerol-phosphate synthase, EC 4.1.1.48
   1-(2-Carboxyphenylamino)-1-deoxy-D-ribulose 5-phosphate + H+ => C'-(3-Indolyl)-glycerol 3-phosphate + CO2 + H2O  (cytosol)
   Genes: CLJU_RS07890

12. Anthranilate synthase 2, EC 4.1.3.27
   Chorismate + Ammonium => Anthranilate + H2O + H+ + Pyruvate  (cytosol)
   Genes: CLJU_RS07875 and CLJU_RS07880

13. Chorismate mutase, EC 5.4.99.5
   Chorismate => Prephenate  (cytosol)
   Genes: CLJU_RS14395 or CLJU_RS14370

14. Prephenate dehydrogenase, EC 1.3.1.12
   NAD+ + Prephenate => 3-(4-Hydroxyphenyl)pyruvate + CO2 + NADH  (cytosol)
   Genes: CLJU_RS14390

15. Prephenate dehydratase, EC 4.2.1.91, 4.2.1.51
   H+ + Prephenate => CO2 + H2O + Phenylpyruvate  (cytosol)
   Genes: CLJU_RS14370 or CLJU_RS12565

Genes: trpD, CLJU_RS07875, CLJU_RS07880, CLJU_RS14375, CLJU_RS14395, CLJU_RS14370, CLJU_RS07240, CLJU_RS14190, CLJU_RS14385, CLJU_RS07890, CLJU_RS14360, CLJU_RS14185, CLJU_RS14365, CLJU_RS14390, CLJU_RS12565, CLJU_RS07895, CLJU_RS14380

Subsystem: Phenylalanine, tyrosine and tryptophan biosynthesis